TBX4 (T-box transcription factor 4)
Homo sapiens, CollecTRI

Content: signed transcription factor to target gene interactions collected from curated and text-mined resources

Targets with no sign in the literature, counted as activated by default (4):
- FGF10 (fibroblast growth factor 10): ExTRI; PMID 21515253
- GNG3 (G protein subunit gamma 3): ExTRI; PMID 17434984
- PPIG (peptidylprolyl isomerase G): ExTRI; PMID 17434984
- UGT1A1 (UDP glucuronosyltransferase family 1 member A1): ExTRI; PMID 17434984
